Text mining of the figure suggests these Homo sapiens genes: DAB2, GIPC1, NUMB, HIP1, EHD2, DCBLD2, EHD1, EPS15, ITSN1

Caption: Schematic summary of endocytic adaptor proteins in vascular homeostasis and disease. AP-2: Adaptor protein 2; Dab2: Disabled-2; DCBLD2: Discoidin, CUB, and LCCL domain-containing protein 2; EC: Endothelial cell; EHD: Epidermal growth factor receptor pathway substrate 15 homology Domain‐containing protein; ENDOA2: Endophilin-A2; EndoMT: Endothelial-to-mesenchymal Transition; Eps15: Epidermal growth factor receptor pathway substrate 15; GIPC1: G-alpha interacting protein interacting protein C terminus, member 1; HIP1: Huntingtin-Interacting Protein 1; HIP-55: Haematopoietic progenitor kinase 1-interacting protein of 55,000 Da; ITSN-1s: Intersectin-1s; RAAS: Renin-angiotensin-aldosterone system; SMC: Smooth muscle cell
Paper: Endocytic Adaptor Proteins in Vascular Diseases: Critical Role of Intracellular Trafficking in Regulating Pathobiology of Vascular Disorders. Jianing Gao, et al. Cardiol Discov. 2026 Feb 10;6(1). PMC13003415, F2
Pathway figure: Schematic summary of endocytic adaptor proteins in vascular homeostasis and disease
